Pathway figure: Scheme of the putative signalling pathway through which empagliflozin target cardiac stromal cell senescence induced by hyperglycaemia and hyperosmotic, based on findings from the in vitro part of the present study
Paper: Empagliflozin reduces the senescence of cardiac stromal cells and improves cardiac function in a murine model of diabetes. Rosalinda Madonna, et al. J Cell Mol Med. 2020 Nov;24(21):12331-12340. PMC7687009, F6
Possible Homo sapiens genes, matched automatically to the figure's text: AIMP2

Caption: A scheme of the putative signalling pathway through which empagliflozin target cardiac stromal cell senescence induced by hyperglycaemia and hyperosmotic, based on findings from the in vitro part of the present study. In the plasma membrane, hyperglycaemia induces hyperosmotic stress, and together, these metabolic and biophysical stressors impair the ability of cardiac stromal cells to respond to insulin. This causes the perturbation of the pro‐survival PI3K/Akt and pro‐inflammatory p38 pathways with insulin preserving its signalling capacity through the mitogenic and pro‐inflammatory arm, leading to the development and progression of a pro‐senescent phenotype. Empagliflozin is able to revert CSC senescence by targeting the insulin signalling pathway
